Guanosine Diphosphate
Mus musculus, Comparative Toxicogenomics Database, MeSH D006153

Interactions in context:
- PGP protein results in decreased phosphorylation of Guanosine Diphosphate (PMID 24338473)
